Putative biosynthetic pathway of Monascus pigments
Metabolism and secretion of yellow pigment under high glucose stress with Monascus ruber. Tao Huang, et al. AMB Express. 2017;7:79. PMC5388664, F5
